Pathway figure: Targeting protein phosphatases for the treatment of inflammation-related diseases: From signaling to therapy
Paper: Targeting protein phosphatases for the treatment of inflammation-related diseases: From signaling to therapy. Jie Pan, et al. Signal Transduct Target Ther. 2022;7:177. PMC9166240, F6
Automatic matches of the figure's words to Homo sapiens gene names (unchecked): TLR7, CD47, JAK2, RHOA, STAT3, MMP12, GAB1, GAB2, AIR, LRRK2, ZAP70, MTOR, DOK1, IGF1, SMAD4, RUNX2, UPP1
Automatic matches of the figure's words to Mus musculus gene names (unchecked): Tlr7, Cd47, Jak2, Rhoa, Stat3, Mmp12, Gab1, Gab2, ras, Lrrk2, Zap70, Mtor, Dok1, Smad4, Runx2, Upp1

Caption: The regulating mechanisms of SHP2 in various inflammatory diseases. SHP2 plays a key role in the diverse inflammatory processes illustrated in the figure. SHP2 acts in many cellular signaling pathways in different cell types in inflammatory tissues. In neuroinflammation, SHP2 functions in neuron cells through involvements in the DIR/ERK, JAK/STAT3 and PINK/Parkin signaling pathways to regulate Aβ, tau, and LRKK2 accumulation, and inflammatory cytokine levels. In liver inflammation, SHP2 KO in liver resident macrophages or hepatocytes decreases liver inflammation by inhibiting IL-1β and IL-18 secretion and ROS production. In bone-related inflammatory disease, the different roles of SHP2 in T cells, osteoblasts, chondrocytes, and fibroblasts lead to bone inflammations, such as rheumatoid arthritis, ankylosing spondylitis, and osteoarthritis. In diabetes, abnormal expression of SHP2 in macrophages leads to insulin resistance and metaflammation and further attacks on pancreatic β cells. SHP2 in T cells interacts with PD-1 involved in T1DM. SHP2 also mediates RAS/ERK activation and insulin receptor endocytosis that lead to insulin resistance. In inflammatory intestinal diseases, SHP2 interacts with CagA, activates the RAS/RAF/ERK signaling pathway, and inhibits STAT1 in epithelial cells. SHP2 in macrophages also regulates IL-10 and proinflammatory cytokine secretion in the intestine, thereby affecting nearby club cells and goblet cells. In inflammatory lung diseases, SHP2 in lung epithelial cells, macrophages, neutrophils, and fibroblasts participates in lung inflammation by regulating the epithelial repair process, M2 polarization, neutrophil infiltration into lung tissue, and IFN-γ production. In skin inflammation, SHP2 activates fibroblasts, macrophage-mediated inflammation, T cells s and NETs formation that are responsible for skin inflammation. The figure is generated from BioRender.(https://app.biorender.com)
